EC 1.14.14.70, ent-sandaracopimaradiene 3-hydroxylase (SABIO-RK enzyme)
Class: Oxidoreductases > Acting on paired donors with incorporation of molecular oxygen > With reduced flavin or flavoprotein as one donor, and incorporation of one atom of oxygen

Reactions measured:
- O2 + ent-Cassa-12,15-diene <-> H2O + 3alpha-Hydroxy-ent-cassa-12,15-diene
- O2 + ent-Sandaracopimaradiene <-> H2O + ent-Sandaracopimaradien-3beta-ol
- O2 + ent-Kaurene <-> H2O + 3-Hydroxy-ent-kaurene